A biotransformation pathway from the EAWAG-SOIL package
14C-Carbofuran was microbially transformed in the four soils to several minor known (Carbofuran-phenol and Carbofuran-3-keto) and unknown metabolites followed by rapid mineralisation to carbon dioxide (26.9-66.3 % after 120 days). Bound residue reached a maximum level of 35.8-62.9% at day 56. They then decreased (23.9- 57.7% at day 120).

Pathway: Benfuracarb (enviPath, EAWAG-SOIL).